MNXR102929: Phospholipid: diacylglycerol acyltransferase (16:0)

Reaction: 1-octadec-9-enoyl-sn-glycerol 3-phosphate (MNXM145555) + Triacylglycerol (18:1(11Z)/18:1(11Z)/16:0) (MNXM728750) = 1,2-Diacyl-sn-glycerol (1,2-di-(11Z)-octadecenoyl, 18:1(11Z)/18:1(11Z)) (MNXM145577) + 1-(9Z)-octadecenoyl,2-hexadecanoyl-sn-glycerol 3-phosphate (MNXM145698)
Not balanced or not checked.
Compounds:
- 1-octadec-9-enoyl-sn-glycerol 3-phosphate (MNXM145555; biggM:1odec9eg3p)
- Triacylglycerol (18:1(11Z)/18:1(11Z)/16:0) (MNXM728750; biggM:tag18111Z18111Z160)
- 1,2-Diacyl-sn-glycerol (1,2-di-(11Z)-octadecenoyl, 18:1(11Z)/18:1(11Z)) (MNXM145577; biggM:12dgr18111Z18111Z)
- 1-(9Z)-octadecenoyl,2-hexadecanoyl-sn-glycerol 3-phosphate (MNXM145698; biggM:pa1819Z160)

The same reaction in each source database:
- BiGG PLDAGAT18111Z18111Z1602 (Phospholipid: diacylglycerol acyltransferase (16:0)): 1-octadec-9-enoyl-sn-glycerol 3-phosphate + Triacylglycerol (18:1(11Z)/18:1(11Z)/16:0) = 1,2-Diacyl-sn-glycerol (1,2-di-(11Z)-octadecenoyl, 18:1(11Z)/18:1(11Z)) + 1-(9Z)-octadecenoyl,2-hexadecanoyl-sn-glycerol 3-phosphate
